Reaction: L-aspartate(1-) (CHEBI:29991) + hydron (CHEBI:15378) => carbon dioxide (CHEBI:16526) + beta-alanine zwitterion (CHEBI:57966)

Mechanism proposal 1 (rating 3 of 3): The mechanism involves formation of an imine between the amino group of aspartate and an integral pyruvoyl group. The pyruvol group is formed by an autocatalytic post-translational modification which cleaves the Gly24-Ser25 bond and converts Ser25 into the pyruvoyl group. Aspartate firstly forms an imine-linkage to the pyruvoyl group of the enzyme, followed by the decarboxylation of the aspartate, forming the extended enolate intermediate. The enolate is then reprotonated by Tyr58 to form an imine intermediate of the product, beta-alanine, which is finally released by hydrolysis to regenerate the pyruvoyl group. Lys9 may play a role in keeping the alpha-carboxyl group of the substrate deprotonated by forming an ion pair.
Step 1. The amino group of the aspartate attacks the pyruvoyl group.
Step 2. Water is eliminated forming an iminium ion intermediate.
Step 3. The iminium intermediate is decarboxylated with the carbonyl of the pyruvoyl group acting as an electron sink causing it to tautomerise into an enolate.
Step 4. The enolate tautomerises back into a keto group. This causes the iminium ion to accept a proton from Tyr58.
Step 5. Tyr58 now acts as a base to activate a water molecule to begin the hydrolysis of the iminium ion.
Step 6. The product is formed and the pyruvoyl group is regenerated.
Chemical components: bimolecular nucleophilic addition, intermediate terminated, keto-enol tautomerisation, native state of enzyme regenerated, hydrolysis, overall product formed, electron transfer, decarboxylation, heterolysis, overall reactant used, intermediate formation, proton transfer
References: (PMID:15184017); (PMID:12240302)

Catalytic residues:
- Tyr58 (Tyr58 in PDB 1aw8 chain B, CATH 2.40.40.20): activator, increase nucleophilicity, proton acceptor, proton donor
- Ser25 (X25 in PDB 1aw8 chain B, CATH 2.40.40.20), ptm, Pyr: covalently attached, electrofuge, electrophile
- Lys9 (Lys9 in PDB 1aw8 chain D): electrostatic stabiliser

The enzyme is aspartate 1-decarboxylase (EC 4.1.1.11), M-CSA entry 409. Reference protein: panD (P0A790) of Escherichia coli (strain K12).
This enzyme catalyses the formation of beta-alanine from L-aspartate. This is a step in the biosynthetic pathway of pantothenate, the precursor to phosphopantothenate, the acyl carrier found in coenzyme A and acyl carrier proteins. The enzyme requires a main chain rearrangement of the pro-protein to active enzyme. Autocatalytic post-translational modification which cleaves the Gly24-Ser25 peptide bond and converts Ser25 to a pyruvoyl group yield the active enzyme.
